TUBB2A: innate immunity interactions
Curated in InnateDB. Organism: Homo sapiens.

- RNF2 (RING1B) physically associates with TUBB2A (physical association). coimmunoprecipitation, epithelial cell, prostate gland, PMID 24457600